Reaction: 4'-Methoxyphenylacetyl-alpha-hydroxyglycine <-> Glyoxylate + 4'-Methoxyphenylacetamide (SABIO-RK)

Burkholderia cepacia: ureidoglycolate lyase (EC 4.3.2.3), Bcep18194_B0137 (Q39BA7). Source: Catalysis, stereochemistry, and inhibition of ureidoglycolate lyase (PMID 14506266).
  - 4'-Methoxyphenylacetyl-alpha-hydroxyglycine => Glyoxylate + 4'-Methoxyphenylacetamide; rate law Michaelis-Menten; pH 7, 30 °C; Vmax/Km(4'-Methoxyphenylacetyl-alpha-hydroxyglycine) 0.0002 l g^-1 s^-1, Km(4'-Methoxyphenylacetyl-alpha-hydroxyglycine) 2.8e-05 ± 2e-06 M, Vmax 0.0055 ± 8.333e-05 mol s^-1 g^-1